Target: ESCO1
Organism: Homo sapiens
Identifier: Q5FWF5
Protein name: N-acetyltransferase ESCO1

Regulation collected from pathway and interaction resources:
1. ATM (Serine-protein kinase ATM) acts on ESCO1 [SPIKE; PMID 17525332]
2. CDC7 (Cell division cycle 7-related protein kinase) inhibits ESCO1 [SIGNOR; PMID 23314252]
3. CDK1 (Cyclin-dependent kinase 1) inhibits ESCO1 [SIGNOR; PMID 23314252]
4. Signalling regulators without a cited paper, each inhibits ESCO1: HDAC8 [KEGG-MEDICUS]
5. Binding partners, no direction known: ESCO1 [DIP, HINT, IntAct; PMID 27112597]

Intercellular roles and location: intracellular